# lrpC regulon

Organism: Bacillus subtilis 168
Source: CoryneRegNet 7

Targets (1):
- lrpC (BSU_04250), transcriptional regulator (Lrp/AsnC family): site TTTCATTTTATACTA, experimental (DBTBS), PMID 9341680

Regulator gene: BSU_04250, transcriptional regulator (Lrp/AsnC family)
